Caption: A working model for the involvement of FvNAC29 in the regulation of cold and salt stress in plants. FvNAC29 receives signals to be activated when plants are exposed to low-temperature or high-salt environments. On the one hand, FvNAC29 participates in the CBF pathway, binds to the promoters of AtCBF1 and AtCBF4 to promote their binding to CRT/DRE, and activates the expression of the downstream genes, AtCOR15a and AtCOR47, to enhance the plant’s tolerance to the low-temperature environment. On the other hand, FvNAC29 participates in the ABA signaling pathway and promotes the expression of the downstream genes AtRD29a, AtCCA1, AtP5CS1, and AtSnRK2.4 to realize the enhancement in salt tolerance in plants
Paper: Overexpression of a Fragaria vesca NAM, ATAF, and CUC (NAC) Transcription Factor Gene (FvNAC29) Increases Salt and Cold Tolerance in Arabidopsis thaliana. Wenhui Li, et al. Int J Mol Sci. 2024 Apr;25(7). PMC11012600, F10
Pathway figure: Working model for the involvement of FvNAC29 in the regulation of cold and salt stress in plants
